ZFHX2 (zinc finger homeobox 2)
Homo sapiens, CollecTRI

Content: signed transcription factor to target gene interactions collected from curated and text-mined resources

Targets with no sign in the literature, counted as activated by default (2):
- PSEN1 (presenilin 1): ExTRI; PMID 17489097
- TFAP2A (transcription factor AP-2 alpha): ExTRI; PMID 24144920
